Reactions with no subsystem in Scheffersomyces stipitis (part 5 of 8)
Subsystem of Caspeta2012 - Genome-scale metabolic network of Pichia stipitis (iSS884) (BioModels MODEL1507180022), a genome-scale metabolic model of Scheffersomyces stipitis. It holds 1086 reactions and 806 genes.

537. 1-Phosphatidyl-1D-myo-inositol-4,5-bisphosphate
   H2O_H2O + 1-Phosphatidyl-D-myo-inositol 4,5-bisphosphate_C11H19O19P3R2 → 1,2-Diacyl-sn-glycerol_C5H6O5R2 + D-myo-Inositol 1,4,5-trisphosphate_C6H15O15P3  (cytosol)
   Genes: PICST_42966

538. ATP:1D-myo-inositol-1,4,5-trisphosphate 6-phosphotransferase
   ATP_C10H16N5O13P3 + D-myo-Inositol 1,4,5-trisphosphate_C6H15O15P3 → ADP_C10H15N5O10P2 + 1D-myo-Inositol 1,4,5,6-tetrakisphosphate_C6H16O18P4  (cytosol)

539. 1D-myo-Inositol 1,4,5,6-tetrakisphosphate
   H2O_H2O + 1D-myo-Inositol 1,4,5,6-tetrakisphosphate_C6H16O18P4 → ATP_C10H16N5O13P3 + D-myo-Inositol 1,4,5-trisphosphate_C6H15O15P3  (cytosol)
   Genes: PICST_87949

540. 1-(5-phospho-D-ribosyl)-ATP:diphosphate
   5-Phospho-alpha-D-ribose 1-diphosphate_C5H13O14P3 + ATP_C10H16N5O13P3 → 1-(5-Phospho-D-ribosyl)-ATP_C15H25N5O20P4 + Diphosphate_P2H4O7  (cytosol)
   Genes: PICST_67165

541. Phosphoribosyl-ATP pyrophosphohydrolase
   1-(5-Phospho-D-ribosyl)-ATP_C15H25N5O20P4 + H2O_H2O → Phosphoribosyl-AMP_C15H23N5O14P2 + Diphosphate_P2H4O7  (cytosol)
   Genes: PICST_89228

542. 1-(5-phospho-D-ribosyl)-AMP 1,6-hydrolase
   Phosphoribosyl-AMP_C15H23N5O14P2 + H2O_H2O → 5-(5-Phospho-D-ribosylaminoformimino)-1-(5-phosphoribosyl)- imidazole-4-carboxamide_C15H25N5O15P2  (cytosol)
   Genes: PICST_89228

543. N-(5'-Phospho-D-ribosylformimino)-5-amino-1-(5''-phospho-D-ribosyl)-4-imidazolecarboxamide ketol-isomerase
   5-(5-Phospho-D-ribosylaminoformimino)-1-(5-phosphoribosyl)- imidazole-4-carboxamide_C15H25N5O15P2 → N-(5'-Phospho-D-1'-ribulosylformimino)-5-amino-1-(5''-phospho-D- ribosyl)-4-imidazolecarboxamide_C15H25N5O15P2  (cytosol)
   Genes: PICST_34105

544. Transferring phosphorus-containing groups
   ATP_C10H16N5O13P3 + Nicotinate D-ribonucleoside_C11H14NO6 → ADP_C10H15N5O10P2 + Nicotinate D-ribonucleotide_C11H15NO9P  (cytosol)

545. Transferases
   ATP_C10H16N5O13P3 + Nicotinate D-ribonucleoside_C11H14NO6 → ADP_C10H15N5O10P2 + Nicotinate D-ribonucleotide_C11H15NO9P  (cytosol)

546. ATP:D-fructose 6-phosphotransferase
   beta-D-Fructose_C6H12O6 + ATP_C10H16N5O13P3 → ADP_C10H15N5O10P2 + beta-D-Fructose 6-phosphate_C6H13O9P  (cytosol)
   Genes: PICST_32526 or PICST_73701 or PICST_85453

547. sedoheptulose-7-phosphate:D-glyceraldehyde-3-phosphate
   Sedoheptulose 7-phosphate_C7H15O10P + D-Glyceraldehyde 3-phosphate_C3H7O6P ⇌ D-Erythrose 4-phosphate_C4H9O7P + beta-D-Fructose 6-phosphate_C6H13O9P  (cytosol)
   Genes: PICST_74289

548. L-glutamine:D-fructose-6-phosphate isomerase (deaminating);
   L-Glutamine_C5H10N2O3 + beta-D-Fructose 6-phosphate_C6H13O9P → L-Glutamate_C5H9NO4 + D-Glucosamine 6-phosphate_C6H14NO8P  (cytosol)
   Genes: PICST_67692

549. ATP:D-fructose-6-phosphate 2-phosphotransferase
   ATP_C10H16N5O13P3 + beta-D-Fructose 6-phosphate_C6H13O9P → beta-D-Fructose 2,6-bisphosphate_C6H14O12P2 + ADP_C10H15N5O10P2  (cytosol)
   Genes: PICST_57978 or PICST_68318 or PICST_85029

550. D-Fructose-2,6-bisphosphate 2-phosphohydrolase
   beta-D-Fructose 2,6-bisphosphate_C6H14O12P2 + H2O_H2O → Orthophosphate_H3PO4 + beta-D-Fructose 6-phosphate_C6H13O9P  (cytosol)
   Genes: PICST_57978 or PICST_68318 or PICST_85029

551. ATP:D-fructose-6-phosphate 1-phosphotransferase
   ATP_C10H16N5O13P3 + beta-D-Fructose 6-phosphate_C6H13O9P → ADP_C10H15N5O10P2 + beta-D-Fructose 1,6-bisphosphate_C6H14O12P2  (cytosol)
   Genes: PICST_66973 and PICST_70563

552. beta-D-fructose-1,6-bisphosphate D-glyceraldehyde-3-phosphate-lyase
   beta-D-Fructose 1,6-bisphosphate_C6H14O12P2 ⇌ Glycerone phosphate_C3H7O6P + D-Glyceraldehyde 3-phosphate_C3H7O6P  (cytosol)
   Genes: PICST_85951

553. D-glyceraldehyde-3-phosphate aldose-ketose-isomerase
   D-Glyceraldehyde 3-phosphate_C3H7O6P ⇌ Glycerone phosphate_C3H7O6P  (cytosol)
   Genes: PICST_91105

554. D-mannose-6-phosphate aldose-ketose-isomerase
   D-Mannose 6-phosphate_C6H13O9P ⇌ beta-D-Fructose 6-phosphate_C6H13O9P  (cytosol)
   Genes: PICST_72090

555. beta-D-Glucose 6-phosphate ketol-isomerase
   alpha-D-Glucose 6-phosphate_C6H13O9P ⇌ beta-D-Fructose 6-phosphate_C6H13O9P  (cytosol)
   Genes: PICST_84923

556. D-Glucitol:NAD+ 2-oxidoreductase
   D-Sorbitol_C6H14O6 + ATP_C10H16N5O13P3 → D-Sorbitol 6-phosphate_C6H15O9P + ADP_C10H15N5O10P2  (cytosol)
   Genes: PICST_32526 or PICST_73701 or PICST_85453

557. ATP:D-mannose 6-phosphotransferase
   D-Mannose_C6H12O6 + ATP_C10H16N5O13P3 → D-Mannose 6-phosphate_C6H13O9P + ADP_C10H15N5O10P2  (cytosol)
   Genes: PICST_32526 or PICST_73701 or PICST_85453

558. D-Mannose 6-phosphate 1,6-phosphomutase
   D-Mannose 6-phosphate_C6H13O9P ⇌ D-Mannose 1-phosphate_C6H13O9P  (cytosol)
   Genes: PICST_77262 or PICST_91072

559. GTP:alpha-D-mannose-1-phosphate guanylyltransferase
   GTP_C10H16N5O14P3 + D-Mannose 1-phosphate_C6H13O9P → GDP-mannose_C16H25N5O16P2 + Diphosphate_P2H4O7  (cytosol)
   Genes: PICST_53940 or PICST_74665

560. ATP:1-phosphatidyl-1D-myo-inositol 3-phosphotransferase
   ATP_C10H16N5O13P3 + 1-Phosphatidyl-D-myo-inositol_C11H17O13PR2 → ADP_C10H15N5O10P2 + 1-Phosphatidyl-1D-myo-inositol 3-phosphate_C11H18O16P2R2  (cytosol)
   Genes: PICST_42745

561. ATP:1-phosphatidyl-1D-myo-inositol-4,5-bisphosphate
   H2O_H2O + 1-Phosphatidyl-1D-myo-inositol 3-phosphate_C11H18O16P2R2 → 1-Phosphatidyl-D-myo-inositol_C11H17O13PR2 + Orthophosphate_H3PO4  (cytosol)
   Genes: PICST_82137

562. UDP-N-acetyl-D-glucosamine:phosphatidylinositol N-acetyl-D-glucosaminyltransferase
   UDP-N-acetyl-D-glucosamine_C17H27N3O17P2 + 1-Phosphatidyl-D-myo-inositol_C11H17O13PR2 ⇌ N-Acetyl-D-glucosaminylphosphatidylinositol_C19H30NO18PR2 + UDP_C9H14N2O12P2  (cytosol)
   Genes: PICST_50490

563. UDPglucose:sterol 3-O-beta-D-glucosyltransferase
   Sterol_C17H28O + UDP-glucose_C15H24N2O17P2 ⇌ Sterol 3-beta-D-glucoside_C23H38O6 + UDP_C9H14N2O12P2  (cytosol)
   Genes: PICST_191

564. ATP:1-Phosphatidyl-1D-myo-inositol 4-phosphotransferase
   ATP_C10H16N5O13P3 + 1-Phosphatidyl-D-myo-inositol_C11H17O13PR2 → ADP_C10H15N5O10P2 + 1-Phosphatidyl-1D-myo-inositol 4-phosphate_C11H18O16P2R2  (cytosol)
   Genes: PICST_49430 or PICST_79239

565. phosphoinositide 5-phosphatase
   H2O_H2O + 1-Phosphatidyl-1D-myo-inositol 4-phosphate_C11H18O16P2R2 → 1-Phosphatidyl-D-myo-inositol_C11H17O13PR2 + Orthophosphate_H3PO4  (cytosol)
   Genes: PICST_87949

566. 1-Phosphatidyl-D-myo-inositol inositolphosphohydrolase
   1-Phosphatidyl-D-myo-inositol_C11H17O13PR2 + H2O_H2O → 1,2-Diacyl-sn-glycerol_C5H6O5R2 + Inositol 1-phosphate_C6H13O9P  (cytosol)
   Genes: PICST_70308

567. ATP:D-ribose 5-phosphotransferase
   D-Ribose_C5H10O5 + ATP_C10H16N5O13P3 → D-Ribose 5-phosphate_C5H11O8P + ADP_C10H15N5O10P2  (cytosol)
   Genes: PICST_75489

568. ATP:D-ribulose 5-phosphotransferase
   ATP_C10H16N5O13P3 + D-Ribulose → D-Ribulose 5-phosphate_C5H11O8P + ADP_C10H15N5O10P2  (cytosol)

569. D-Ribulose-5-phosphate 3-epimerase
   D-Ribulose 5-phosphate_C5H11O8P → D-Xylulose 5-phosphate_C5H11O8P  (cytosol)
   Genes: PICST_50761

570. ATP:D-xylulose 5-phosphotransferase
   ATP_C10H16N5O13P3 + D-Xylulose → D-Xylulose 5-phosphate_C5H11O8P + ADP_C10H15N5O10P2  (cytosol)
   Genes: PICST_68734

571. ATP:NAD+ 2'-phosphotransferase
   ATP_C10H16N5O13P3 + NAD+_C21H28N7O14P2 → NADP+_C21H29N7O17P3 + ADP_C10H15N5O10P2  (cytosol)
   Genes: PICST_53028 or PICST_87580

572. ATP:adenylylsulfate 3'-phosphotransferase
   Adenylyl sulfate_C10H14N5O10PS + ATP_C10H16N5O13P3 → 3'-Phosphoadenylyl sulfate_C10H15N5O13P2S + ADP_C10H15N5O10P2  (cytosol)
   Genes: PICST_90976

573. adenosine 3',5'-bisphosphate,sulfite:oxidized-thioredoxin oxidoreductase (3'-phosphoadenosine-5'-phosphosulfate -forming)
   Thioredoxin_C10H14N4O4S2R4 + 3'-Phosphoadenylyl sulfate_C10H15N5O13P2S → Sulfite_H2SO3 + Thioredoxin disulfide_C10H12N4O4S2R4 + Adenosine 3',5'-bisphosphate_C10H15N5O10P2  (cytosol)

574. 3-Mercaptopyruvate:cyanide sulfurtransferase
   Sulfite_H2SO3 + Mercaptopyruvate_C3H4O3S → Thiosulfate_HS2O3 + Pyruvate_C3H4O3  (cytosol)
   Genes: PICST_60020

575. 3'-Phospho-5'-adenylyl sulfate 3'-phosphohydrolase
   3'-Phosphoadenylyl sulfate_C10H15N5O13P2S + H2O_H2O → Adenylyl sulfate_C10H14N5O10PS + Orthophosphate_H3PO4  (cytosol)
   Genes: PICST_47423

576. 3'-phosphoadenylyl-sulfate sulfohydrolase;
   3'-Phosphoadenylyl sulfate_C10H15N5O13P2S + H2O_H2O → Sulfate_H2SO4 + Adenosine 3',5'-bisphosphate_C10H15N5O10P2  (cytosol)

577. ATP:sulfate adenylyltransferase
   Sulfate_H2SO4 + ATP_C10H16N5O13P3 → Adenylyl sulfate_C10H14N5O10PS + Diphosphate_P2H4O7  (cytosol)
   Genes: PICST_75451

578. ATP:riboflavin 5'-phosphotransferase
   ATP_C10H16N5O13P3 + Riboflavin_C17H20N4O6 → ADP_C10H15N5O10P2 + FMN_C17H21N4O9P  (cytosol)
   Genes: PICST_50354

579. ATP:FMN adenylyltransferase
   ATP_C10H16N5O13P3 + FMN_C17H21N4O9P → FAD_C27H33N9O15P2 + Diphosphate_P2H4O7  (cytosol)

580. FAD nucleotidohydrolase
   H2O_H2O + FAD_C27H33N9O15P2 → AMP_C10H14N5O7P + FMN_C17H21N4O9P  (cytosol)

581. ATP:choline phosphotransferase
   Choline_C5H14NO + ATP_C10H16N5O13P3 → Choline phosphate_C5H15NO4P + ADP_C10H15N5O10P2  (cytosol)
   Genes: PICST_28965

582. CTP:choline-phosphate cytidylyltransferase
   CTP_C9H16N3O14P3 + Choline phosphate_C5H15NO4P → CDP-choline_C14H26N4O11P2 + Diphosphate_P2H4O7  (cytosol)
   Genes: PICST_31198

583. ATP:pantothenate 4'-phosphotransferase
   Pantothenate_C9H17NO5 + ATP_C10H16N5O13P3 → ADP_C10H15N5O10P2 + D-4'-Phosphopantothenate_C9H18NO8P  (cytosol)
   Genes: PICST_57761

584. ATP:pantothenate 4'-phosphotransferase
   Pantothenate_C9H17NO5 + ATP_C10H16N5O13P3 → ADP_C10H15N5O10P2 + D-4'-Phosphopantothenate_C9H18NO8P  (cytosol)
   Genes: PICST_57761

585. ATP:(R)-mevalonate 5-phosphotransferase
   ATP_C10H16N5O13P3 + (R)-Mevalonate_C6H12O4 → ADP_C10H15N5O10P2 + (R)-5-Phosphomevalonate_C6H13O7P  (cytosol)
   Genes: PICST_40742

586. ATP:(R)-5-phosphomevalonate phosphotransferase
   ATP_C10H16N5O13P3 + (R)-5-Phosphomevalonate_C6H13O7P → ADP_C10H15N5O10P2 + (R)-5-Diphosphomevalonate_C6H14O10P2  (cytosol)
   Genes: PICST_52257

587. ATP:(R)-5-diphosphomevalonate carboxy-lyase (adding ATP;
   ATP_C10H16N5O13P3 + (R)-5-Diphosphomevalonate_C6H14O10P2 → CO2_CO2 + ADP_C10H15N5O10P2 + Orthophosphate_H3PO4 + Isopentenyl diphosphate_C5H12O7P2  (cytosol)
   Genes: PICST_90752

588. Coq1
   2 Isopentenyl diphosphate_C5H12O7P2 + Geranylgeranyl diphosphate_C20H36O7P2 → 2 Diphosphate_P2H4O7 + all-trans-Hexaprenyl diphosphate_C30H52O7P2  (cytosol)

589. Dimethylallyl-diphosphate:isopentenyl-diphosphate
   Dimethylallyl diphosphate_C5H12O7P2 + Isopentenyl diphosphate_C5H12O7P2 → Diphosphate_P2H4O7 + Geranyl diphosphate_C10H20O7P2  (cytosol)
   Genes: PICST_46658 or PICST_89338

590. Geranyl-diphosphate:isopentenyl-diphosphate geranyltrans-transferase
   Isopentenyl diphosphate_C5H12O7P2 + Geranyl diphosphate_C10H20O7P2 → trans,trans-Farnesyl diphosphate_C15H28O7P2 + Diphosphate_P2H4O7  (cytosol)
   Genes: PICST_46658 and PICST_89338

591. Farnesyl-diphosphate:farnesyl-diphosphate farnesyltransferase
   2 trans,trans-Farnesyl diphosphate_C15H28O7P2 → Presqualene diphosphate_C30H52O7P2 + Diphosphate_P2H4O7  (cytosol)
   Genes: PICST_83429

592. Presqualene diphosphate:farnesyl-diphosphate farnesyltransferase
   NADPH_C21H30N7O17P3 + H+_H + Presqualene diphosphate_C30H52O7P2 → NADP+_C21H29N7O17P3 + Squalene_C30H50 + Diphosphate_P2H4O7  (cytosol)
   Genes: PICST_83429

593. trans,trans-Farnesyl-diphosphate:isopentenyl-diphosphate
   trans,trans-Farnesyl diphosphate_C15H28O7P2 + Isopentenyl diphosphate_C5H12O7P2 → Diphosphate_P2H4O7 + Geranylgeranyl diphosphate_C20H36O7P2  (cytosol)
   Genes: PICST_32799 and PICST_46658 and PICST_55783

594. Farnesyl diphosphate:Isopentenyl diphosphate farnesyl cistransferase
   trans,trans-Farnesyl diphosphate_C15H28O7P2 + 14 Isopentenyl diphosphate_C5H12O7P2 → 14 Diphosphate_P2H4O7 + Dehydrodolichol diphosphate  (cytosol)
   Genes: PICST_29164 or PICST_41956 or PICST_29164

595. Dehydrodolichol diphosphate
   Dehydrodolichol diphosphate ⇌ Dolichyl diphosphate  (cytosol)

596. Dolichyl-diphosphate phosphohydrolase
   H2O_H2O + Dolichyl diphosphate → Orthophosphate_H3PO4 + Dolichyl phosphate  (cytosol)
   Genes: PICST_57488

597. Isopentenyl-diphosphate delta3-delta2-isomerase
   Isopentenyl diphosphate_C5H12O7P2 → Dimethylallyl diphosphate_C5H12O7P2  (cytosol)
   Genes: PICST_68990

598. delta2-isopentenyl-diphosphate:tRNA isopentenyltransferase
   Dimethylallyl diphosphate_C5H12O7P2 + tRNA → tRNA containing 6-isopentenyladenosine + Diphosphate_P2H4O7  (cytosol)

599. ATP:L-homoserine O-phosphotransferase
   L-Homoserine_C4H9NO3 + ATP_C10H16N5O13P3 → O-Phospho-L-homoserine_C4H10NO6P + ADP_C10H15N5O10P2  (cytosol)
   Genes: PICST_85224

600. O-phospho-L-homoserine phosphate-lyase (adding
   O-Phospho-L-homoserine_C4H10NO6P + H2O_H2O → L-Threonine_C4H9NO3 + Orthophosphate_H3PO4  (cytosol)
   Genes: PICST_65754

601. L-threonine acetaldehyde-lyase (glycine-forming)
   L-Threonine_C4H9NO3 ⇌ Acetaldehyde_C2H4O + Glycine_C2H5NO2  (cytosol)
   Genes: PICST_71203 or PICST_74130

602. Glycine:tRNA(Gly) ligase (AMP-forming)
   Glycine_C2H5NO2 + tRNA(Gly) + ATP_C10H16N5O13P3 → AMP_C10H14N5O7P + Glycyl-tRNA(Gly) + Diphosphate_P2H4O7  (cytosol)
   Genes: PICST_64855

603. L-threonine ammonia-lyase (2-oxobutanoate-forming)
   L-Threonine_C4H9NO3 → NH3_NH3 + 2-Oxobutanoate_C4H6O3  (cytosol)
   Genes: PICST_83915

604. L-Threonine:tRNA(Thr) ligase (AMP-forming)
   L-Threonine_C4H9NO3 + tRNA(Thr) + ATP_C10H16N5O13P3 → AMP_C10H14N5O7P + L-Threonyl-tRNA(Thr) + Diphosphate_P2H4O7  (cytosol)
   Genes: PICST_78070

605. ATP:uridine 5'-phosphotransferase
   Uridine_C9H12N2O6 + ATP_C10H16N5O13P3 → UMP_C9H13N2O9P + ADP_C10H15N5O10P2  (cytosol)
   Genes: PICST_81319

606. ATP:4-methyl-5-(2-hydroxyethyl)-thiazole 2-phosphotransferase
   ATP_C10H16N5O13P3 + 5-(2-Hydroxyethyl)-4-methylthiazole_C6H9NOS → ADP_C10H15N5O10P2 + 4-Methyl-5-(2-phosphoethyl)-thiazole_C6H10NO4PS  (cytosol)
   Genes: PICST_77822

607. 2-Methyl-4-amino-5-hydroxymethylpyrimidine-diphosphate:4-methyl-5-
   2-Methyl-4-amino-5-hydroxymethylpyrimidine diphosphate_C6H11N3O7P2 + 4-Methyl-5-(2-phosphoethyl)-thiazole_C6H10NO4PS → Diphosphate_P2H4O7 + Thiamin monophosphate_C12H18N4O4PS  (cytosol)
   Genes: PICST_77822

608. ATP:shikimate 3-phosphotransferase
   Shikimate_C7H10O5 + ATP_C10H16N5O13P3 → Shikimate 3-phosphate_C7H11O8P + ADP_C10H15N5O10P2  (cytosol)
   Genes: PICST_89141

609. ATP:ethanolamine O-phosphotransferase
   Ethanolamine_C2H7NO + ATP_C10H16N5O13P3 → Ethanolamine phosphate_C2H8NO4P + ADP_C10H15N5O10P2  (cytosol)
   Genes: PICST_28965 and PICST_59919

610. CTP:ethanolamine-phosphate cytidylyltransferase
   CTP_C9H16N3O14P3 + Ethanolamine phosphate_C2H8NO4P → CDP-ethanolamine_C11H20N4O11P2 + Diphosphate_P2H4O7  (cytosol)
   Genes: PICST_76493

611. ethanolamine-phosphate phosphate-lyase
   Ethanolamine phosphate_C2H8NO4P + H2O_H2O → Acetaldehyde_C2H4O + NH3_NH3 + Orthophosphate_H3PO4  (cytosol)

612. ATP:sphingosine 1-phosphotransferase;
   ATP_C10H16N5O13P3 + Sphingosine_C18H37NO2 → ADP_C10H15N5O10P2 + Sphingosine 1-phosphate_C18H38NO5P  (cytosol)
   Genes: PICST_54239

613. Sphinganine-1-phosphate pamlmitaldehyde-lyase
   Sphingosine 1-phosphate_C18H38NO5P → Ethanolamine phosphate_C2H8NO4P + Hexadecenal_C16H30O  (cytosol)

614. ATP:Sphinganine(C18:1) 1-phosphotransferase
   ATP_C10H16N5O13P3 + Sphinganine(C18:1) → ADP_C10H15N5O10P2 + Sphinganine(C18:1) 1-phosphate  (cytosol)
   Genes: PICST_54239

615. Sphinganine(C18:1) 1-phosphate palmitaldehyde-lyase
   Sphinganine(C18:1) 1-phosphate → Ethanolamine phosphate_C2H8NO4P + Hexadecenal_C16H30O  (cytosol)

616. ATP:Sphinganine(C20:1) 1-phosphotransferase
   ATP_C10H16N5O13P3 + Sphinganine(C20:1) → ADP_C10H15N5O10P2 + Sphinganine(C20:1) 1-phosphate  (cytosol)
   Genes: PICST_54239

617. Sphinganine(C20:1)-1-phosphate palmitaldehyde-lyase
   Sphinganine(C20:1) 1-phosphate → Ethanolamine phosphate_C2H8NO4P + Octadecenal  (cytosol)

618. ATP:sphinganine 1-phosphotransferase
   ATP_C10H16N5O13P3 + Sphinganine_C18H39NO2 → ADP_C10H15N5O10P2 + Sphinganine 1-phosphate_C18H40NO5P  (cytosol)
   Genes: PICST_54239

619. 3-sn-phosphatidate phosphohydrolase
   H2O_H2O + Sphinganine 1-phosphate_C18H40NO5P → Orthophosphate_H3PO4 + Sphinganine_C18H39NO2  (cytosol)
   Genes: PICST_28253

620. acyl-CoA:sphingosine N-acyltransferase
   Acyl-CoA_C22H35N7O17P3SR + Sphinganine_C18H39NO2 → Dihydroceramide_C19H38NO3R + CoA_C21H36N7O16P3S  (cytosol)
   Genes: PICST_32904 or PICST_45900

621. N-acylsphingosine amidohydrolase
   Sphinganine_C18H39NO2 + Fatty acid_CHO2R → H2O_H2O + Dihydroceramide_C19H38NO3R  (cytosol)
   Genes: PICST_63351

622. D-myo-Inositol 1,4,5-trisphosphate
   H2O_H2O + D-myo-Inositol 1,4,5-trisphosphate_C6H15O15P3 → 1-Phosphatidyl-D-myo-inositol 4,5-bisphosphate_C11H19O19P3R2 + Orthophosphate_H3PO4  (cytosol)
   Genes: PICST_87949

623. 1,2-Diacyl-sn-glycerol 3-phosphate phosphohydrolase
   1,2-Diacyl-sn-glycerol 3-phosphate_C5H7O8PR2 + H2O_H2O → 1,2-Diacyl-sn-glycerol_C5H6O5R2 + Orthophosphate_H3PO4  (cytosol)

624. 4-Nitrophenyl phosphate phosphohydrolase
   H2O_H2O + 4-Nitrophenyl phosphate_C6H6NO6P → Orthophosphate_H3PO4 + 4-Nitrophenol_C6H5NO3  (cytosol)
   Genes: PICST_55335 or PICST_59523

625. 2'-Deoxyadenosine 5'-monophosphate phosphohydrolase
   dAMP_C10H14N5O6P + H2O_H2O → Deoxyadenosine_C10H13N5O3 + Orthophosphate_H3PO4  (cytosol)
   Genes: PICST_32593 or PICST_47650

626. Deoxyadenosine aminohydrolase
   Deoxyadenosine_C10H13N5O3 → NH3_NH3 + Deoxyinosine_C10H12N4O4  (cytosol)
   Genes: PICST_59156

627. D-myo-Inositol-1,4,5-trisphosphate 5-phosphohydrolase
   H2O_H2O + D-myo-Inositol 1,4,5-trisphosphate_C6H15O15P3 → 1D-myo-Inositol 1,4-bisphosphate_C6H14O12P2 + Orthophosphate_H3PO4  (cytosol)
   Genes: PICST_58872 and PICST_82710

628. D-Glucose-6-phosphate phosphohydrolase
   alpha-D-Glucose 6-phosphate_C6H13O9P + H2O_H2O → alpha-D-Glucose_C6H12O6 + Orthophosphate_H3PO4  (cytosol)

629. Hydrolases
   1-(1-Alkenyl)-sn-glycero-3-phosphoethanolamine_C7H15NO6PR + H2O_H2O → 1-(1-Alkenyl)-sn-glycerol_C5H9O3R + Ethanolamine phosphate_C2H8NO4P  (cytosol)
   Genes: PICST_67678

630. Guanosine 3',5'-cyclic phosphate 5'-nucleotidohydrolase
   3',5'-Cyclic GMP_C10H12N5O7P + H2O_H2O → GMP_C10H14N5O8P  (cytosol)
   Genes: PICST_78746

631. Phosphatidylcholine cholinephosphohydrolase
   Phosphatidylcholine_C10H18NO8PR2 + H2O_H2O → 1,2-Diacyl-sn-glycerol_C5H6O5R2 + Choline phosphate_C5H15NO4P  (cytosol)

632. Phosphatidylethanolamine ethanolaminephosphohydrolase
   Phosphatidylethanolamine_C7H12NO8PR2 + H2O_H2O → Ethanolamine phosphate_C2H8NO4P + 1,2-Diacyl-sn-glycerol_C5H6O5R2  (cytosol)

633. Phosphatidylcholine phosphatidohydrolase
   Phosphatidylcholine_C10H18NO8PR2 + H2O_H2O → Choline_C5H14NO + 1,2-Diacyl-sn-glycerol 3-phosphate_C5H7O8PR2  (cytosol)
   Genes: PICST_81277

634. Transferring nitrogenous groups
   O-1-Alk-1-enyl-2-acyl-sn-glycero-3-phosphoethanolamine_C8H14NO7PR2 + Choline_C5H14NO ⇌ Plasmenylcholine_C11H21NO7PR2 + Ethanolamine_C2H7NO  (cytosol)
   Genes: PICST_57121

635. Sphingomyelin ceramide-phosphohydrolase
   H2O_H2O + Sphingomyelin_C24H49N2O6PR ⇌ Choline_C5H14NO + Ceramide 1-phosphate_C19H37NO6PR  (cytosol)

636. Phosphatidylethanolamine phosphatidohydrolase
   Phosphatidylethanolamine_C7H12NO8PR2 + H2O_H2O → Ethanolamine_C2H7NO + 1,2-Diacyl-sn-glycerol 3-phosphate_C5H7O8PR2  (cytosol)
   Genes: PICST_81277

637. sn-Glycero-3-phosphocholine glycerophosphohydrolase
   sn-glycero-3-Phosphocholine_C8H21NO6P + H2O_H2O → Choline_C5H14NO + sn-Glycerol 3-phosphate_C3H9O6P  (cytosol)
   Genes: PICST_35844

638. sn-Glycero-3-phosphoethanolamine glycerophosphohydrolase
   sn-glycero-3-Phosphoethanolamine_C5H14NO6P + H2O_H2O → Ethanolamine_C2H7NO + sn-Glycerol 3-phosphate_C3H9O6P  (cytosol)
   Genes: PICST_35844

639. OST
   H2O_H2O + (Glc)3(GlcNAc)2(Man)9(PP-Dol)1 → (Glc)2(GlcNAc)2(Man)9(Asn)1 + D-Glucose  (cytosol)
   Genes: PICST_86222 or PICST_42114

640. GANAB
   H2O_H2O + (Glc)2(GlcNAc)2(Man)9(Asn)1 → (Glc)1(GlcNAc)2(Man)9(Asn)1 + D-Glucose  (cytosol)
   Genes: PICST_85073

641. GANAB
   H2O_H2O + (Glc)1(GlcNAc)2(Man)9(Asn)1 → D-Glucose + (GlcNAc)2(Man)9(Asn)1  (cytosol)
   Genes: PICST_85073

642. mannosyl-oligosaccharide 1,2-alpha-mannosidase
   4 H2O_H2O + (GlcNAc)2(Man)9(Asn)1 → 4 D-Mannose_C6H12O6 + (GlcNAc)2(Man)5(Asn)1  (cytosol)
   Genes: PICST_84949 or PICST_35546

643. alpha-mannosidase
   H2O_H2O + G00309 ⇌ D-Mannose_C6H12O6 + G00319  (cytosol)
   Genes: PICST_83621

644. mannosyl-oligosaccharide 1,2-alpha-mannosidase
   2 H2O_H2O + (GlcNAc)2(Man)5(Asn)1 → 2 D-Mannose_C6H12O6 + (GlcNAc)2(Man)3(Asn)1  (cytosol)
   Genes: PICST_84949 or PICST_35546

645. lysosomal alpha-mannosidase
   H2O_H2O + (GlcNAc)2(Man)3(Asn)1 → D-Mannose_C6H12O6 + (GlcNAc)2(Man)2(Asn)1  (cytosol)
   Genes: PICST_83621

646. lysosomal alpha-mannosidase
   H2O_H2O + (GlcNAc)2(Man)2(Asn)1 → D-Mannose_C6H12O6 + (GlcNAc)2(Man)1(Asn)1  (cytosol)
   Genes: PICST_83621

647. GCS1
   H2O_H2O + (Glc)3(GlcNAc)2(Man)9(Asn)1 → (Glc)2(GlcNAc)2(Man)9(Asn)1 + D-Glucose  (cytosol)
   Genes: PICST_86222 or PICST_42114

648. alpha 1,2-mannosyloligosaccharide alpha-D-mannohydrolase
   H2O_H2O + G00011 → D-Mannose_C6H12O6 + G10694  (cytosol)
   Genes: PICST_35546 and PICST_84949

649. initiation-specific alpha-1,6-mannosyltransferase
   GDP-D-mannose_C16H25N5O16P2 + G10694 → GDP_C10H15N5O11P2 + G01813  (cytosol)
   Genes: PICST_76016

650. [1,4-(N-Acetyl-beta-D-glucosaminyl)]n glycanohydrolase
   H2O_H2O → N-Acetyl-D-glucosamine_C8H15NO6  (cytosol)
   Genes: PICST_31390 or PICST_48142 or PICST_68871 or PICST_91537

651. cellobiose glucohydrolase
   H2O_H2O + Cellobiose_C12H22O11 → 2 beta-D-Glucose_C6H12O6  (cytosol)
   Genes: PICST_1541 or PICST_34123 or PICST_37797 or PICST_41452 or PICST_51227 or PICST_61725 or PICST_65767 or PICST_89784

652. Dextrin 6-alpha-D-glucanohydrolase
   H2O_H2O + Glycogen_C24H42O21 → alpha-D-Glucose_C6H12O6  (cytosol)
   Genes: PICST_33726 or PICST_74319

653. 1,3-beta-Glucan glucohydrolase
   H2O_H2O + 1,3-beta-D-Glucan → alpha-D-Glucose_C6H12O6  (cytosol)
   Genes: PICST_28554 or PICST_57399 or PICST_61452 or PICST_74722 or PICST_78873

654. glucan 1,3-alpha-glucosidase
   H2O_H2O + G00010 → G00011 + D-Glucose  (cytosol)
   Genes: PICST_85073

655. NAD+ glycohydrolase
   H2O_H2O + NAD+_C21H28N7O14P2 ⇌ ADP-ribose_C15H23N5O14P2 + Nicotinamide_C6H6N2O  (cytosol)

656. ADP-ribose ribophosphohydrolase
   ADP-ribose_C15H23N5O14P2 + H2O_H2O → AMP_C10H14N5O7P + D-Ribose 5-phosphate_C5H11O8P  (cytosol)
   Genes: PICST_53805

657. Cytidine ribohydrolase
   Cytidine_C9H13N3O5 + H2O_H2O → D-Ribose_C5H10O5 + Cytosine_C4H5N3O  (cytosol)

658. Cytosine aminohydrolase
   Cytosine_C4H5N3O + H2O_H2O → NH3_NH3 + Uracil_C4H4N2O2  (cytosol)
   Genes: PICST_30000 and PICST_78481

659. (7E,9E,11Z,14Z)-(5S,6S)-5,6-Epoxyicosa-7,9,11,14-tetraenoate hydrolase
   Leukotriene A4_C20H30O3 + H2O_H2O → Leukotriene B4_C20H32O4  (cytosol)
   Genes: PICST_76777 or PICST_82220

660. Hydrolase
   Holo-[carboxylase]_C17H27N5O4SR2 + 2 H2O_H2O → N6-D-Biotinyl-L-lysine_C16H28N4O4S + 2 Peptide  (cytosol)
   Genes: PICST_36729

661. (5-L-glutamyl)-peptide:amino-acid 5-glutamyltransferase
   (5-L-Glutamyl)-peptide + Amino acid_C2H4NO2R ⇌ Peptide + 5-L-Glutamyl amino acid_C7H11N2O5R  (cytosol)
   Genes: PICST_58626 or PICST_78698

662. Hydrolases
   Protein N6,N6,N6-trimethyl-L-lysine_C10H20N3O2R2 + 2 H2O_H2O → 2 Protein + N6,N6,N6-Trimethyl-L-lysine_C9H20N2O2  (cytosol)
   Genes: PICST_36729

663. L-Arginyl-tRNA:protein arginyltransferase
   Protein + L-Arginyl-tRNA(Arg) → tRNA(Arg) + L-Arginyl-protein  (cytosol)
   Genes: PICST_82344

664. L-Arginine:tRNA(Arg) ligase (AMP-forming)
   L-Arginine_C6H14N4O2 + tRNA(Arg) + ATP_C10H16N5O13P3 → AMP_C10H14N5O7P + L-Arginyl-tRNA(Arg) + Diphosphate_P2H4O7  (cytosol)
   Genes: PICST_38727

665. L-cysteinylglycine dipeptidase
   Cys-Gly_C5H10N2O3S + H2O_H2O → Glycine_C2H5NO2 + L-Cysteine_C3H7NO2S  (cytosol)
   Genes: PICST_31787 and PICST_65905 and PICST_77752

666. L-asparaginase
   L-Asparagine_C4H8N2O3 + H2O_H2O → L-Aspartate_C4H7NO4 + NH3_NH3  (cytosol)
   Genes: PICST_39982

667. L-aspartate:oxygen oxidoreductase
   Oxygen_O2 + L-Aspartate_C4H7NO4 → H2O2_H2O2 + Iminoaspartate_C4H5NO4  (cytosol)
   Genes: PICST_33517

668. carbamoyl-phosphate:L-aspartate carbamoyltransferase
   L-Aspartate_C4H7NO4 + Carbamoyl phosphate_CH4NO5P → N-Carbamoyl-L-aspartate_C5H8N2O5 + Orthophosphate_H3PO4  (cytosol)
   Genes: PICST_90563

669. (S)-dihydroorotate amidohydrolase
   (S)-Dihydroorotate_C5H6N2O4 + H2O_H2O ⇌ N-Carbamoyl-L-aspartate_C5H8N2O5  (cytosol)
   Genes: PICST_32048

670. ATP:L-aspartate 4-phosphotransferase
   L-Aspartate_C4H7NO4 + ATP_C10H16N5O13P3 → 4-Phospho-L-aspartate_C4H8NO7P + ADP_C10H15N5O10P2  (cytosol)
   Genes: PICST_69242

671. L-aspartate 1-carboxy-lyase (beta-alanine-forming)
   L-Aspartate_C4H7NO4 → CO2_CO2 + beta-Alanine_C3H7NO2  (cytosol)
   Genes: PICST_40180 and PICST_55334 and PICST_87778

672. L-Aspartate:tRNA(Asp) ligase (AMP-forming)
   L-Aspartate_C4H7NO4 + tRNA(Asp) + ATP_C10H16N5O13P3 → AMP_C10H14N5O7P + L-Aspartyl-tRNA(Asp) + Diphosphate_P2H4O7  (cytosol)
   Genes: PICST_61618 and PICST_77216

673. IMP:L-aspartate ligase (GDP-forming)
   L-Aspartate_C4H7NO4 + IMP_C10H13N4O8P + GTP_C10H16N5O14P3 → GDP_C10H15N5O11P2 + N6-(1,2-Dicarboxyethyl)-AMP_C14H18N5O11P + Orthophosphate_H3PO4  (cytosol)
   Genes: PICST_85387

674. L-Citrulline:L-aspartate ligase (AMP-forming)
   L-Citrulline_C6H13N3O3 + L-Aspartate_C4H7NO4 + ATP_C10H16N5O13P3 → AMP_C10H14N5O7P + N-(L-Arginino)succinate_C10H18N4O6 + Diphosphate_P2H4O7  (cytosol)
   Genes: PICST_34492

675. 2-(Nomega-L-arginino)succinate arginine-lyase (fumarate-forming)
   N-(L-Arginino)succinate_C10H18N4O6 → Fumarate_C4H4O4 + L-Arginine_C6H14N4O2  (cytosol)
   Genes: PICST_62615

676. L-Arginine amidinohydrolase
   L-Arginine_C6H14N4O2 + H2O_H2O → L-Ornithine_C5H12N2O2 + Urea_CH4N2O  (cytosol)
   Genes: PICST_78364

677. Carbamoyl-phosphate:L-ornithine carbamoyltransferase
   Carbamoyl phosphate_CH4NO5P + L-Ornithine_C5H12N2O2 → L-Citrulline_C6H13N3O3 + Orthophosphate_H3PO4  (cytosol)
   Genes: PICST_35868

678. L-ornithine carboxy-lyase (putrescine-forming)
   L-Ornithine_C5H12N2O2 → CO2_CO2 + Putrescine_C4H12N2  (cytosol)
   Genes: PICST_90612

679. S-adenosylmethioninamine:putrescine 3-aminopropyltransferase
   Putrescine_C4H12N2 + S-Adenosylmethioninamine_C14H23N6O3S → 5'-Methylthioadenosine_C11H15N5O3S + Spermidine_C7H19N3  (cytosol)
   Genes: PICST_40259 and PICST_84352

680. L-aspartate:L-glutamine amido-ligase (AMP-forming)
   L-Aspartate_C4H7NO4 + L-Glutamine_C5H10N2O3 + ATP_C10H16N5O13P3 + H2O_H2O → AMP_C10H14N5O7P + L-Glutamate_C5H9NO4 + L-Asparagine_C4H8N2O3 + Diphosphate_P2H4O7  (cytosol)
   Genes: PICST_83540

681. L-Asparagine:tRNA(Asn) ligase (AMP-forming)
   L-Asparagine_C4H8N2O3 + tRNA(Asn) + ATP_C10H16N5O13P3 → AMP_C10H14N5O7P + L-Asparaginyl-tRNA(Asn) + Diphosphate_P2H4O7  (cytosol)
   Genes: PICST_33068

682. N-Formylanthranilate amidohydrolase
   Formylanthranilate_C8H7NO3 + H2O_H2O → Formate_CH2O2 + Anthranilate_C7H7NO2  (cytosol)

683. N-(5-Phospho-D-ribosyl)anthranilate:pyrophosphate
   5-Phospho-alpha-D-ribose 1-diphosphate_C5H13O14P3 + Anthranilate_C7H7NO2 → N-(5-Phospho-D-ribosyl)anthranilate_C12H16NO9P + Diphosphate_P2H4O7  (cytosol)
   Genes: PICST_34016

684. N-(5-Phospho-beta-D-ribosyl)anthranilate ketol-isomerase
   N-(5-Phospho-D-ribosyl)anthranilate_C12H16NO9P → 1-(2-Carboxyphenylamino)-1-deoxy-D-ribulose 5-phosphate_C12H16NO9P  (cytosol)

685. 1-(2-Carboxyphenylamino)-1-deoxy-D-ribulose-5-phosphate
   1-(2-Carboxyphenylamino)-1-deoxy-D-ribulose 5-phosphate_C12H16NO9P → CO2_CO2 + Indoleglycerol phosphate_C11H14NO6P + H2O_H2O  (cytosol)
   Genes: PICST_91065

686. N2-Acetyl-L-ornithine amidohydrolase
   N-Acetylornithine_C7H14N2O3 + H2O_H2O → Acetate_C2H4O2 + L-Ornithine_C5H12N2O2  (cytosol)
   Genes: PICST_28027

687. glutaminase
   L-Glutamine_C5H10N2O3 + H2O_H2O → L-Glutamate_C5H9NO4 + NH3_NH3  (cytosol)

688. N-acetylglucosaminylphosphatidylinositol deacetylase
   H2O_H2O + G00143 → Acetate_C2H4O2 + G00144  (cytosol)

689. (S)(+)-Allantoin amidohydrolase
   (S)(+)-Allantoin_C4H6N4O3 + H2O_H2O ⇌ Allantoate_C4H8N4O4  (cytosol)
   Genes: PICST_34891

690. Allantoate amidinohydrolase
   Allantoate_C4H8N4O4 + H2O_H2O → Urea_CH4N2O + (-)-Ureidoglycolate_C3H6N2O4  (cytosol)
   Genes: PICST_55822